MTR3 (SGD:S000003390)
Organism: Saccharomyces cerevisiae S288C
Type: Gene Ontology causal activity model

Annotated activities:
- MTR3 acts in TRAMP-dependent tRNA surveillance pathway [PMID 15828860]
- MTR3 acts in U4 snRNA 3'-end processing [PMID 10611222]
- MTR3 acts in nuclear polyadenylation-dependent rRNA catabolic process [PMID 10465791]
- MTR3 acts in poly(A)-dependent snoRNA 3'-end processing [PMID 10611222]
- MTR3 acts in exonucleolytic trimming to generate mature 3'-end of 5.8S rRNA from tricistronic rRNA transcript (SSU-rRNA, 5.8S rRNA, LSU-rRNA) [PMID 10465791]
- MTR3 has no recorded molecular function [GO_REF:0000015]
- MTR3 acts in nuclear mRNA surveillance [PMID 11030620]
- MTR3 acts in nuclear polyadenylation-dependent CUT catabolic process [PMID 18591258]
Other statements:
- MTR3 (located in nucleolus) [PMID 8534909]
- MTR3 (part of cytoplasmic exosome (RNase complex)) [PMID 19046973]
- MTR3 (part of nuclear exosome (RNase complex)) [PMID 10465791]
- cytoplasmic exosome (RNase complex)
- exonucleolytic trimming to generate mature 3'-end of 5.8S rRNA from tricistronic rRNA transcript (SSU-rRNA, 5.8S rRNA, LSU-rRNA)
- nuclear exosome (RNase complex)